1,3,6,8-tetrahydroxynaphthalene synthase
EC 2.3.1.233
Class: Transferases > Acyltransferases > Transferring groups other than aminoacyl groups
Systematic name: malonyl-CoA C-acyl transferase (1,3,6,8-tetrahydroxynaphthalene-forming)
Also called: PKS1; THNS; SCO1206; RppA

[Reaction]
5 malonyl-CoA = 1,3,6,8-tetrahydroxynaphthalene + 5 CoA + 5 CO2 + H2O

[Reactions in KEGG]
5 Malonyl-CoA <=> 1,3,6,8-Naphthalenetetrol + 5 CoA + 5 CO2 + H2O (R10965)

[Substrates]
malonyl-CoA

[Products]
1,3,6,8-tetrahydroxynaphthalene; CoA; CO2; H2O

[Comment]
Isolated from the fungus Colletotrichum lagenarium [1], and the bacteria Streptomyces coelicolor [2,3] and Streptomyces peucetius [4]. It only uses malonyl-CoA, without invovement of acetyl-CoA.

[Orthologs]
1,3,6,8-tetrahydroxynaphthalene synthase (rppA, K19580)

[History]
EC 2.3.1.233 created 2014

[References]
Fujii I et al. Enzymatic synthesis of 1,3,6,8-tetrahydroxynaphthalene solely from malonyl coenzyme A by a fungal iterative type I polyketide synthase PKS1. Biochemistry 39:8853-8 (2000) PMID:10913297
Izumikawa M et al. Expression and characterization of the type III polyketide synthase 1,3,6,8-tetrahydroxynaphthalene synthase from Streptomyces coelicolor A3(2). J Ind Microbiol Biotechnol 30:510-5 (2003) PMID:12905073
Austin MB et al. Crystal structure of a bacterial type III polyketide synthase and enzymatic control of reactive polyketide intermediates. J Biol Chem 279:45162-74 (2004) PMID:15265863
Ghimire GP et al. Identification of a cryptic type III polyketide synthase (1,3,6,8-tetrahydroxynaphthalene synthase) from Streptomyces peucetius ATCC 27952. Mol Cells 26:362-7 (2008) PMID:18612244
